Phosphoglycerate kinase 2 (gene PGK2, UniProt P09041, HMDBP13038); also called Phosphoglycerate kinase, testis specific

Organism: Mus musculus
EC: 2.7.2.3
Specific function: Essential for sperm motility and male fertility but is not required for the completion of spermatogenesis (PubMed:19759366).
Domains: PGK (PF00162)

Reactions:
reaction R01512 (experimental data)

Pathways:
Biosynthesis of amino acids (map01230); Carbon metabolism (map01200); glycolysis; Glycolysis / Gluconeogenesis (map00010); HIF-1 signaling pathway (map04066)

Gene Ontology:
Biological process: phosphorylation; gluconeogenesis; sperm motility; glycolysis
Cellular component: sperm fibrous sheath; cytosol; cilium
Molecular function: ADP binding; phosphoglycerate kinase activity; ATP binding

References:
PMID 15489334, PMID 16141072, PMID 3453121, PMID 21183079, PMID 2823118, PMID 2166582, PMID 19759366, PMID 18004764